Reaction: NADH + D-mannose + H(+) = D-mannitol + NAD(+)
Mass and charge balanced.

The same reaction in each source database:
- BiGG: H+ + D-Mannose + Nicotinamide adenine dinucleotide - reduced = Nicotinamide adenine dinucleotide + D-Mannitol
- KEGG: Mannitol + NAD+ <=> D-Mannose + NADH + H+
- Rhea: D-mannitol + NAD(+) = D-mannose + NADH + H(+)
- SABIO-RK: NADH + H+ + D-Mannose = NAD+ + D-Mannitol
- ModelSEED: NAD + D-Mannitol = NADH + H+ + D-Mannose
- VMH: Nicotinamide adenine dinucleotide + D-Mannitol => h + Nicotinamide adenine dinucleotide - reduced + D-Mannose

Names: Mannitol dehydrogenase; mannitol:NAD+ 1-oxidoreductase; R07135; rxn3_v; rxn3_m; aldose reductase; mannitol dehydrogenase
EC numbers: 1.1.1.21 (aldose reductase); 1.1.1.255 (mannitol dehydrogenase)
Source identifiers: BiGG MNLDHr, KEGG R07135, Rhea 15029, SABIO-RK 7795, ModelSEED rxn04933, ModelSEED rxn32127, ModelSEED rxn32200, VMH MNLOR
MetaNetX MNXR191993
